Cholinergic signaling at the body wall neuromuscular junction distally inhibits feeding behavior in Caenorhabditis elegans
Cholinergic signaling at the body wall neuromuscular junction distally inhibits feeding behavior in Caenorhabditis elegans. Patricia G. Izquierdo, et al. J Biol Chem. 2022 Jan;298(1):101466. PMC8801469, F7

Physiological and pharmacological determinants of the feeding. The determinants of the pharyngeal function are distinct in the two contexts probed in this study. A, when nematodes are on food, the cholinergic transmission stimulates pumping that underpins physiological feeding. The determinants of the pumping rate are EAT-2 and EAT-18, transducing the MC cholinergic signal in the pharyngeal muscle (, ). The subunits of the nicotinic receptor ACR-6, ACR-9, ACR-10, DEG-3, ACC-3, UNC-63, the calcineurin subunit CNB-1, and the ancillary protein RIC-3 were identified as additional molecular determinants of pumping rate on food. B, the pharmacological overstimulation of the cholinergic pathway by aldicarb or levamisole drives activation body wall muscle that imposes inhibition of the pumping rate. In this context, a lev-1 and unc-29 containing receptor in the body wall musculature is involved in this response. The evidence suggests the subunits of the acetylcholine-gated ion channel UNC-63, UNC-29, LEV-1, ACR-2, ACR-12 and their auxiliary proteins LEV-9, LEV-10, and RIC-3 are important in modulating the body wall muscle activity that couples an inhibition of pharyngeal function. Interestingly, there is no unc-38 dependence to this response precluding the classic L-type receptor in mediating the distal inhibition of feeding.

Candidate Caenorhabditis elegans genes, from OCR of the figure and alias matching: eat-2, eat-18, acr-6, acr-9, acr-10, deg-3, acc-3, cnb-1, unc-63, ric-3, acr-12, acr-2, lev-9, lev-10, unc-29, lev-1
